# trans-dec-2-enoyl-CoA
Type: small molecule
Organism: Homo sapiens
Identifier: CHEBI:10723

Targets:
1. trans-dec-2-enoyl-CoA (small molecule) up-regulates the quantity of (S)-3-hydroxydecanoyl-CoA (small molecule) as its precursor. PMID 40804397
2. trans-dec-2-enoyl-CoA (small molecule) up-regulates the quantity of decanoyl-CoA (small molecule) as its precursor. PMID 18479707